Pathway figure: Platelets involvement in the pathogenesis of AAVs
Paper: Platelets in Skin Autoimmune Diseases. Xiaobo Liu, et al. Front Immunol. 2019;10:1453. PMC6620619, F4
Possible Homo sapiens genes, matched automatically to the figure's text: VWF, CD40, ICAM1, VCAM1

Caption: Platelets involvement in the pathogenesis of AAVs. Neutrophils play a crucial role in the development of AAVs. Platelet receptors CD40L and P-selectin enable the interaction with neutrophils promoting ROS generation and NET formation. ROS and NETs are toxic to the endothelium and can lead to VWF release and vascular injury. VWF is well-known to mediate platelets adhesion and aggregation. Similar to neutrophils, sCD40L-CD40 can also mediate platelet -endothelial cell interaction, which can enhance the expression of endothelial cell adhesion proteins (e.g., E-selectin, VCAM-1, and ICAM-1). C5a, a chemoattractant anaphylatoxin, can directly attract and activate neutrophils promoting the exposure of tissue factor. Tissue factor initiates the plasmatic coagulation which culminates in the generation of thrombin. Thrombin is able to further activate platelets and endothelial cells through PAR signaling pathway, followed by platelet degranulation and VWF release. In addition, C5a can also directly active endothelial cells accelerating vascular injury.
